Candidate Homo sapiens genes, from OCR of the figure and alias matching: HAL, MB, MPG, ZBP1, GBP2, CDK5, SUMO2, HGS, ITGAM, UBE2B, ROCK2, ENG, TXNIP, GMFB, FABP7, PDGFRB, SNCA, SAA4, MAPK1, NECTIN2, GPNMB, PAK2, MOGAT2, SCD, ASNS, NUP58, SDC4, SCAI, TPM2, GTF2B, CYP7B1, STX2, CAD, ADSS1, DDX47, SRD5A1, HSD3B2, RTCA, MT-TA

Caption: PPI network analysis of potential interacting proteins corresponded to different clusters in the above biological processes and pathways
Paper: Quantitative proteomics reveals the protective effects of Yinchenzhufu decoction against cholestatic liver fibrosis in mice by inhibiting the PDGFRβ/PI3K/AKT pathway. Qian Meng, et al. Front Pharmacol. 2024;15(NA). PMC10926276, F5
Pathway figure: Quantitative proteomics reveals the protective effects of Yinchenzhufu decoction against cholestatic liver fibrosis in mice by inhibiting the PDGFRB/PI3K/AKT pathway
